# hsa-miR-548o-3p

Organism: Homo sapiens
Source: DIANA-TarBase

Experimentally supported targets (92):
LCP1, NMT1, SYNRG, HSPA6, RALGPS2, ELL2, ZNF605, CAB39, TIMM17A, ARIH1, MCL1, GTF3C4, DICER1, NUP98, LBR, ZNF451, HIF1A, NUP153, SMNDC1, SLC39A10, MAGED1, TMOD3, PER2, CMTM6, SMAD2,
NEMP1, BTG2, LIPG, NOL7, PDIA5, CDK6, RAB30, ZNF664, HNRNPA2B1, CKS2, SERINC1, MIER3, MESD, FHIP2A, TMEM183A, ATP6V0E1, WASHC4, MBD2, OSBPL8, RALB, MED13L, PAIP2, INO80D, GID8, ARMH4,
ELF3, DIMT1, PRRC1, TMEM167A, UBTD2, CFH, ARID3A, HERC5, TRIM66, EEIG2, HNRNPA1, AKAP13, EHBP1, FBXO11, EML4, NCKAP1, TNRC6A, ABCC4, GTF3C1, STYX, IREB2, GATAD2B, RNGTT, DPYSL2, MAPKAPK2,
SMARCD1, ZMAT1, HELLS, TSC22D2, CCNA2, DIDO1, FDXACB1, FNBP1, CUZD1, PUDP, MMGT1, TRAM1, WNK1, DYNLL2, PNRC1, ATL2, ETS1
